Caption: Proposed model of 3p21.31 locus influence on progression to type 1 diabetes. Individuals with high risk CCR2 genotypes are more prone to increased CCR2 expression, increased CCR2/CCL2 axis signaling with subsequent depletion of serum CCL2, increased monocyte recruitment, and increased rate of pancreatic islet destruction, resulting in an increased rate of progression to type 1 diabetes. Created with BioRender.com.
Paper: The 3p21.31 genetic locus promotes progression to type 1 diabetes through the CCR2/CCL2 pathway. Paul MH. Tran, et al. J Transl Autoimmun. 2021;4:100127. PMC8716652, F3
Pathway figure: 3p21.31 genetic locus promotes progression to type 1 diabetes through the CCR2/CCL2 pathway
